Folate Metabolism in Plasmodium falciparum 3D7
Subsystem of iAM_Pf480, a genome-scale metabolic model of Plasmodium falciparum 3D7. It holds 9 reactions and 7 genes.
The model file names no subsystems; reactions are grouped by the subsystem or pathway that their identifiers have in BiGG, VMH, KEGG or MetaCyc, so a group may be only a fragment of its pathway.

reaction | equation | compartment | EC | gene rule | PMID
Alkaline phosphatase  Dihydroneopterin | 2-Amino-4-hydroxy-6-(erythro-1,2,3-trihydroxypropyl)dihydropteridine triphosphate + 3 H2O → Dihydroneopterin + 2 H+ + 3 Phosphate | cytosol | 3.1.3.1 | HAD3 [PF3D7_1226100] | -
Folylpolyglutamate synthetase | 4 ATP + 4 L-Glutamate + 5,6,7,8-Tetrahydrofolate → Pentaglutamyl folate (THF) + 4 ADP + 4 H+ + 4 Phosphate | cytosol | - | DHFS-FPGS [PF3D7_1324800] | -
2-amino-4-hydroxy-6-hydroxymethyldihydropteridine diphosphokinase | 2 Amino 4 hydroxy 6 hydroxymethyl 7 8 dihydropteridine + ATP → 2 Amino 4 hydroxy 6 hydroxymethyl 7 8 dihydropteridine diphosphate + AMP + H+ | cytosol | - | PPPK-DHPS [PF3D7_0810800] | -
Dihydropteroate synthase | 2 Amino 4 hydroxy 6 hydroxymethyl 7 8 dihydropteridine diphosphate + 4-Aminobenzoate → Dihydropteroate + Diphosphate | cytosol | 2.5.1.15 | PPPK-DHPS [PF3D7_0810800] | -
Methylenetetrahydrofolate dehydrogenase (NADP) | 5,10-Methylenetetrahydrofolate + Nicotinamide adenine dinucleotide phosphate ⇌ 5,10-Methenyltetrahydrofolate + Nicotinamide adenine dinucleotide phosphate - reduced | cytosol | 1.5.1.5 | PF3D7_0630700 | -
Methenyltetrahydrofolate cyclohydrolase | H2O + 5,10-Methenyltetrahydrofolate → 10-Formyltetrahydrofolate + H+ | cytosol | 3.5.4.9, 1.5.1.15 | PF3D7_0630700 | -
Tetrahydrofolate aminomethyltransferase | H2O + 5,10-Methenyltetrahydrofolate → 5-Formyltetrahydrofolate + H+ | cytosol | 2.1.2.10 | GCVT [PF3D7_1365500] or PF3D7_1344000 or PF3D7_1452200 | -
5,10-methylenetetrahydrofolate reductase (NADH) | 2 H+ + 5,10-Methylenetetrahydrofolate + Nicotinamide adenine dinucleotide - reduced → 5-Methyltetrahydrofolate + Nicotinamide adenine dinucleotide | cytosol | 1.5.1.20 | - | -
5 10 methylenetetrahydrofolatereductase  NADPH | 2 H+ + 5,10-Methylenetetrahydrofolate + Nicotinamide adenine dinucleotide phosphate - reduced → 5-Methyltetrahydrofolate + Nicotinamide adenine dinucleotide phosphate | cytosol | 1.5.1.20 | - | -